Data on one enzyme class from the literature (BRENDA)
Reaction: glycerol 1,2-cyclic phosphate + H2O = glycerol 1-phosphate

Clarke, N.; Dawson, R.M.C. rac-Glycerol 1:2-cyclic phosphate 2-phosphodiesterase, a new soluble phosphodiesterase of mammalian tissues (1978), Biochem. J., 173, 579-589.
Organisms: Cavia porcellus, Mus musculus, Ovis aries, Rattus norvegicus, Sus scrofa
Substrates and products: 2',3'-cyclic AMP + H2O -> 3'-AMP + 2'-AMP (product: 69-72% 3'-AMP and 28-31% 2'-AMP) [Sus scrofa]; 3',5'-cyclic AMP + H2O -> 5'-AMP [Sus scrofa]; 3',5'-cyclic GMP + H2O -> ? (very low activity) [Sus scrofa]; bis-(4-nitrophenyl) phosphate + H2O -> ? (very low activity) [Sus scrofa]; butyrylglycerol cyclic phosphate + H2O -> butyrylglycerol phosphate [Sus scrofa]; glycerol 1,2-cyclic phosphate + H2O -> glycerol phosphate (racemic substrate) [Cavia porcellus, Mus musculus, Rattus norvegicus, Sus scrofa, Ovis aries]
Metals and ions: Fe2+ (stimulates) [Sus scrofa]; no requirement for Ca2+ and Mg2+ [Sus scrofa]
Activators (+): 2-mercaptoethanol (stimulation) [Sus scrofa]; cysteine (stimulation) [Sus scrofa]; dithiothreitol (stimulation) [Sus scrofa]
Inhibitors (-): 2'-AMP (9 mM, 75% inhibition) [Sus scrofa]; 2-naphthyl phosphate (0.45 mM, 64% inhibition) [Sus scrofa]; 3'-AMP (9 mM, 68% inhibition) [Sus scrofa]; 4-nitrophenyl phosphate (5.5 mM, 90% inhibition) [Sus scrofa]; 5'-AMP (9 mM, 76% inhibition) [Sus scrofa]; ATP (9 mM, 68% inhibition) [Sus scrofa]; cetyl phosphate (0.45 mM, 29% inhibition) [Sus scrofa]; dibutyryl glycerol phosphate (0.45 mM, 40% inhibition) [Sus scrofa]; ethyl phosphate (0.25 mM, 34% inhibition) [Sus scrofa]; glycerol 1-phosphate (5 mM, 16% inhibition) [Sus scrofa]; methyl phosphate (0.25 mM, 34% inhibition) [Sus scrofa]; Phenyl phosphate (0.45 mM, 68% inhibition) [Sus scrofa]; phosphatidic acid (0.45 mM, 43% inhibition) [Sus scrofa]; PO43- [Sus scrofa]; pyridoxal 5'-phosphate (0.25 mM, 14% inhibition) [Sus scrofa]
KM: 7.2 mM for glycerol 1,2-cyclic phosphate [Sus scrofa]
Specific activity: 322 µmol/min/mg [Sus scrofa]
Localisation: cytoplasm [Cavia porcellus, Mus musculus, Rattus norvegicus, Sus scrofa, Ovis aries]
Source tissue: cerebral hemisphere (low activity) [Cavia porcellus, Rattus norvegicus]; intestinal mucosa [Rattus norvegicus]; kidney [Cavia porcellus, Mus musculus, Rattus norvegicus, Sus scrofa, Ovis aries]; liver [Cavia porcellus, Mus musculus, Rattus norvegicus, Sus scrofa, Ovis aries]
Molecular weight: 35500 Da (gel filtration) [Sus scrofa]
pH optimum: 6.9 (beta,beta-dimethylglutarate buffer) [Sus scrofa]; 6.9-7.5 [Sus scrofa]; 7.4 (imidazole /HCl buffer) [Sus scrofa]; 7.5 (glycylglycine buffer) [Sus scrofa]
Temperature optimum: 38 °C (assay at) [Cavia porcellus, Mus musculus, Rattus norvegicus, Sus scrofa, Ovis aries]

Clarke, N.; Dawson, R.M.C. Enzymic formation of glycerol 1:2-cyclic phosphate (1976), Biochem. J., 153, 745-747.
Organisms: Rattus norvegicus
Natural substrates and products: glycerol 1,2-cyclic phosphate + H2O -> ? (catabolism of phosphatidylcholine and phosphatidylethanolamine)
Substrates and products: glycerol 1,2-cyclic phosphate + H2O -> glycerol phosphate
Source tissue: kidney

Enzyme: EC 3.1.4.42: glycerol-1,2-cyclic-phosphate 2-phosphodiesterase.
Class: Hydrolases > Acting on ester bonds > Phosphoric-diester hydrolases
Synonyms: rac-glycerol 1:2-cyclic phosphate 2-phosphodiesterase, phosphodiesterase, glycerol cyclic 1,2-phosphate 2-
KEGG pathways: Purine metabolism